Organism: Haemophilus influenzae (strain ATCC 51907 / DSM 11121 / KW20 / Rd)

Sub-pathway: (R)-mevalonate from acetyl-CoA
Step 1 of 3: Acetyl-CoA acetyltransferase, gene atoB (HI_0771), UniProt P44873, EC 2.3.1.9
  2 acetyl-CoA = acetoacetyl-CoA + CoA [RHEA:21036]
  Location: Cytoplasm

Pathway: (R)-mevalonate biosynthesis (metabolic intermediate biosynthesis) in Haemophilus influenzae (strain ATCC 51907 / DSM 11121 / KW20 / Rd).
